mcamb (ZFIN:ZDB-GENE-030219-213)
Organism: Danio rerio
Type: Gene Ontology causal activity model

Annotated activities:
- mcamb acts causally upstream of or within angiogenesis [mutant phenotype: PMID 20977546]
- mcamb acts causally upstream of or within lymphangiogenesis [mutant phenotype: PMID 28785085]
- mcamb acts causally upstream of or within determination of left/right symmetry [mutant phenotype: PMID 28589943]
- mcamb acts causally upstream of or within axon regeneration [mutant phenotype: PMID 27318029]
- mcamb acts causally upstream of or within cilium assembly [mutant phenotype: PMID 28589943]
- mcamb acts causally upstream of or within epithelial cilium movement involved in determination of left/right asymmetry [mutant phenotype: PMID 28589943]
- mcamb acts causally upstream of or within blood vessel development [mutant phenotype: PMID 15580611]
- mcamb acts causally upstream of or within vasculature development [mutant phenotype: PMID 25656845]
- mcamb acts causally upstream of or within convergent extension [mutant phenotype: PMID 24335906]